butirosin biosynthesis (MetaCyc pathway)

7 reactions in ModelSEED biochemistry, ordered through shared intermediates.

1. gamma-L-Glutamyl-butirosin B => 5-Oxoproline + Butirosin B
  gamma-L-glutamyl-butirosin-B gamma-glutamyltransferase (cyclizing), rxn15864; EC 2.3.2.-, 4.3.2.-, 4.3.2.6; dG'0 -5.5 +/- 0.6 kcal/mol (eQuilibrator)
2. Butirosin B <=> Butirosin A
  R08911, rxn15865; EC 5.1.3.-; dG'0 0.0 +/- 0.0 kcal/mol (eQuilibrator)
3. ATP + L-Glutamate + BtrI-Acyl-Carrier-Proteins <=> ADP + Phosphate + L-Glutamyl-BtrI-Acyl-Carrier-Prtoeins
  [BtrI acyl-carrier protein]--L-glutamate ligase, rxn23473; EC 6.2.1.-
4. L-Glutamyl-BtrI-Acyl-Carrier-Prtoeins <=> CO2 + GABA-ACP
  L-glutamyl-[BtrI acyl-carrier protein] decarboxylase, rxn23474; EC 4.1.1.-, 4.1.1.95
5. ATP + L-Glutamate + GABA-ACP <=> ADP + Phosphate + 4-gamma-glutamylamino-butanoyl-BtrI
  4-amino butanoyl-[BtrI acyl-carrier protein]--L-glutamate ligase, rxn23475; EC 6.2.1.-, 6.2.1.39
6. O2 + FMNH2 + 4-gamma-glutamylamino-butanoyl-BtrI <=> H2O + FMN + 2-H-4-G-glutamylamino-butanoyl-BtrI
  4-(L-gamma-glutamylamino)butanoyl-[BtrI acyl-carrier protein] monooxygenase, rxn23476; EC 1.14.14.-, 1.14.14.13
7. Vistamycin + 2-H-4-G-glutamylamino-butanoyl-BtrI <=> H+ + gamma-L-Glutamyl-butirosin B + BtrI-Acyl-Carrier-Proteins
  ribostamycin:(S)-2-hydroxy-4-glutamyl-4-aminobutanoyl-[BtrI acyl-carrier protein] (S)-2-hydroxy-4-glutamyl-4-aminobutanoate transferase, rxn23477; EC 2.3.2.-, 2.3.2.19

Classes: Antibiotic Biosynthesis; Secondary Metabolite Biosynthesis

Contained in: superpathway of butirocin biosynthesis